Type: synthetic organic

Targets:
- A1 receptor [Adora1] (antagonist; pKi 4.5; rat; PMID 8691424)
- A3 receptor [ADORA3] (antagonist; pKi 4.3; human; PMID 8691424)

Ligand: flavanone